# echinoderm microtubule-associated protein-like 1/2
KEGG ortholog K18595
Symbol: EML1_2

Diseases:
  Band heterotopia (H02785)

Functional classification:
  KEGG Orthology (KO) > Brite Hierarchies > Protein families: signaling and cellular processes > Cytoskeleton proteins
  Cytoskeleton proteins > Eukaryotic cytoskeleton proteins > Microtubules > Tubulin-binding proteins > EMAP

Genes in model organisms:
  Homo sapiens (human): EML1, EML2
  Mus musculus (house mouse): Eml1, Eml2
  Drosophila melanogaster (fruit fly): DCX-EMAP
  Caenorhabditis elegans (nematode): elp-1
  Rattus norvegicus (rat): Eml2, Eml1
  Danio rerio (zebrafish): eml2, eml1

References:
  Eudy JD et al. Isolation of a novel human homologue of the gene coding for echinoderm microtubule-associated protein (EMAP) from the Usher syndrome type 1a locus at 14q32. Genomics 43:104-6 (1997) PMID:9226380
  Lepley DM et al. Sequence and expression patterns of a human EMAP-related protein-2 (HuEMAP-2). Gene 237:343-9 (1999) doi:10.1016/S0378-1119(99)00335-2
